A compound

Properties:
  Formula: C56H82O6S
  Exact mass: 882.5832
  Mol weight: 883.31

Reactions:
  3'-Phosphoadenylyl sulfate + omega-Hydroxy-beta-dihydromenaquinone-9 <=> Adenosine 3',5'-bisphosphate + this compound (R12794, EC 2.8.2.40)

Classification:
  Lipids > PR  Prenol lipids > PR02 Quinones and hydroquinones > PR0201 Ubiquinones

The compound described above: omega-Sulfo-beta-dihydromenaquinone-9
KEGG compound C22399

Cross-references:
  PubChem: 497619759
